Ortholog: CRISPR-associated protein Cmr3
KEGG ortholog K09127
Symbol: cmr3

## Functional classification
KEGG Orthology (KO) > Brite Hierarchies > Protein families: signaling and cellular processes > Prokaryotic defense system
Prokaryotic defense system > CRISPR-Cas system > Type III CRISPR-Cas system > Subtype III-B factors

## Genes in model organisms
Synechocystis sp. PCC 6803: sll7089

## Cross-references
COG: COG1769

## References
Osawa T et al. Crystal structure of the Cmr2-Cmr3 subcomplex in the CRISPR-Cas RNA silencing effector complex. J Mol Biol 425:3811-23 (2013) doi:10.1016/j.jmb.2013.03.042
